RHEA:25520: pseudotropine acyltransferase

Enzyme classification: EC 2.3.1.186, pseudotropine acyltransferase
Equation: pseudotropine + an acyl-CoA = an O-acylpseudotropine + CoA + H(+)
Left side:
- pseudotropine [pseudotropinium]: CHEBI:57493; formula C8H16NO, charge 1; SMILES C[NH+]1[C@@H]2CC[C@H]1C[C@H](O)C2
- an acyl-CoA [acyl-CoA(4−)]: CHEBI:58342; formula C22H31N7O17P3SR, charge -4; SMILES [1*]C(=O)SCCNC(=O)CCNC(=O)[C@H](O)C(C)(C)COP(=O)([O-])OP(=O)([O-])OC[C@H]1O[C@@H](n2cnc3c(N)ncnc32)[C@H](O)[C@@H]1OP(=O)([O-])[O-]
Right side:
- an O-acylpseudotropine [O-acylpseudotropine]: CHEBI:52657; formula C9H14NO2R, charge 0; SMILES [1*]C(=O)O[C@@H]1C[C@H]2CC[C@@H](C1)N2C
- CoA [coenzyme A(4−)]: CHEBI:57287; formula C21H32N7O16P3S, charge -4; SMILES CC(C)(COP(=O)([O-])OP(=O)([O-])OC[C@H]1O[C@@H](n2cnc3c(N)ncnc32)[C@H](O)[C@@H]1OP(=O)([O-])[O-])[C@@H](O)C(=O)NCCC(=O)NCCS
- H(+) [hydron]: CHEBI:15378; formula H, charge 1; SMILES [H+]
Reaction SMILES (left to right): C[NH+]1[C@@H]2CC[C@H]1C[C@H](O)C2.[1*]C(=O)SCCNC(=O)CCNC(=O)[C@H](O)C(C)(C)COP(=O)([O-])OP(=O)([O-])OC[C@H]1O[C@@H](N2C=NC3=C2N=CN=C3N)[C@H](O)[C@@H]1OP(=O)([O-])[O-]>>[1*]C(=O)O[C@@H]1C[C@H]2CC[C@@H](C1)N2C.CC(C)(COP(=O)([O-])OP(=O)([O-])OC[C@H]1O[C@@H](N2C=NC3=C2N=CN=C3N)[C@H](O)[C@@H]1OP(=O)([O-])[O-])[C@@H](O)C(=O)NCCC(=O)NCCS.[H+]
Status: approved, chemically balanced.
Cross-references: MetaCyc RXN-9295; KEGG R08713

Literature: PMID:10626376, PMID:1959620
